SLN (Homo sapiens): relations recorded in Comparative Toxicogenomics Database
This database curates links between chemicals and genes. Its gene-to-gene pairs are inferred by rule, often only because both genes are linked to the same chemical, so the cited papers may not show a direct effect.

SLN has its expression controlled by ESR1 [PMID 19059307]; NOG [PMID 27188386].
SLN is affected by aflatoxin B1 [PMID 27153756]; aldehyde [PMID 25014914]; all-trans-retinoic acid [PMID 30416051]; benzo[a]pyrene [PMID 27901495]; bis(2-ethylhexyl) phthalate [PMID 31163220]; bisphenol A [PMID 31601247]; butanal [PMID 26079696]; cadmium atom [PMID 35301059]; cisplatin [PMID 27392435]; cytarabine [PMID 21198554]; dorsomorphin [PMID 27188386]; lead(0) [PMID 28903495]; medroxyprogesterone acetate [PMID 20843944]; methylmercury chloride [PMID 23179753]; pentanal [PMID 26079696]; propanal [PMID 26079696]; raloxifene hydrochloride [PMID 19059307]; silicon dioxide [PMID 25895662]; sodium arsenite [PMID 29301061]; tamoxifen [PMID 19059307]; trichostatin A [PMID 24935251]; triclosan [PMID 30510588]; valproic acid [PMID 26272509, 27188386, 28001369].